Regulon: Zur regulon
Organism: Anoxybacillus flavithermus WK1
Source: RegPrecise 3
Regulator type: Transcription factor
Regulation mode: repressor
Size: 5 genes in 3 operons
Method: comparative genomics reconstruction; positions are relative to the first gene's start codon
Biological process: Zinc homeostasis
Effector: Zinc ion, (Zn2+)
Regulator family: FUR
Regulator locus tag: Aflv_0869
Regulog: Zur - Bacillales

Regulated operons:
- znuC-znuB-zur. Site: TGAATCGGAATCATTTTGAATTA at -36 (score 5.7). Genes: znuC (Aflv_0867): Zinc ABC transporter, ATP-binding protein ZnuC; znuB (Aflv_0868): Zinc ABC transporter, inner membrane permease protein ZnuB; zur (Aflv_0869): Zinc homeostasis transcriptional regulator Zur, Fur family.
- yciC. Site: TAAATCGTAATGATTACGTTTTA at -40 (score 7). Genes: yciC (Aflv_0397): Putative metal chaperone, involved in Zn homeostasis, GTPase of COG0523 family.
- rpmGA1. Site: CAAAACGTAATGATTACTATTTT at -45 (score 6.3). Genes: rpmGA1 (Aflv_1438): 50S ribosomal protein L33.
